Emodin (part 1 of 2)
Rattus norvegicus, Comparative Toxicogenomics Database, MeSH D004642

Emodin results in decreased expression of protein:
- Abcc2, Abcc3, Abcc4, Cyp7a1, Cyp8b1, Slc10a1 (PMID 28161596)
- Gpx4, Hes1, Hmox1, Nqo1 (PMID 37393915)
- Jag1, Notch1, Vim (PMID 27989784)
- Acta2, Pdgfrb (PMID 15288473)
- Bax, Fas (PMID 19549930)
- Hnf4a, Ugt2b7 (PMID 32538071)

Emodin results in decreased expression of mRNA:
- Abcb4, Abcc2, Abcc3, Abcc4, Cyp27a1, Cyp7a1, Cyp8b1, Slc10a1 (PMID 28161596)
- Gpx4, Hes1, Hmox1, Nfe2l2, Nqo1 (PMID 37393915)
- Col1a1, Col3a1, Fn1 (PMID 15288473)

Emodin results in increased expression of mRNA:
- Abcb1a, Abcb1b, Abcc2, Abcc3, Abcc6, Mgmt (PMID 19549930)
- Gclc, Gclm (PMID 34971761)
- Abcb11 (PMID 28161596)
- Ptgs2 (PMID 37393915)

Emodin results in increased expression of protein:
- Ddit3, Hspa5, Nfkb1 (PMID 19549930)
- Ptgs2, Tp53 (PMID 37393915)
- Abcb11 (PMID 28161596)
- Bax (PMID 35753641)
- Cdh1 (PMID 27989784)

Emodin affects the expression of protein:
- Bcl2, Cat, Myc, Pik3r1, Prkcd, Ptk2, Tp53, Xrcc1 (PMID 19549930)

Emodin results in decreased phosphorylation of protein:
- Akt1, Akt2, Akt3 (PMID 37393915)

Emodin results in decreased activity of protein:
- Maob (PMID 15120460)
- Pkm (PMID 34971761)
- Tgfb1 (PMID 27989784)

Emodin affects the localization of protein:
- Nfe2l2, Pkm (PMID 34971761)
- Prkca (PMID 15133857)

Emodin affects the activity of protein:
- Abcb11 (PMID 35753641)
- Sod2 (PMID 23615023)

Emodin affects the expression of protein modified form:
- Casp3 (PMID 19549930)

Emodin results in increased activity of protein:
- Mylk (PMID 15133857)

Emodin affects the expression of:
- Nos2 (PMID 23615023)

Interactions in context:
- 2,3,5,4'-tetrahydroxystilbene-2-O-beta-D-glucopyranoside affects the reaction [[Emodin affects the activity of ABCB11 protein] which affects the export of Taurocholic Acid] (PMID 35753641)
- [2,3,5,4'-tetrahydroxystilbene-2-O-beta-D-glucopyranoside co-treated with Emodin] results in increased expression of ABCB11 protein (PMID 35753641)
- [Emodin affects the activity of ABCB11 protein] which affects the export of Taurocholic Acid (PMID 35753641)
- ABCB1A protein promotes the reaction [Emodin results in increased export of calcein AM] (PMID 19549930)
- [2,3,5,4'-tetrahydroxystilbene-2-O-beta-D-glucopyranoside co-treated with Emodin] results in decreased expression of ABCC2 protein (PMID 35753641)
- [2,3,5,4'-tetrahydroxystilbene-2-O-beta-D-glucopyranoside co-treated with Emodin] results in increased expression of ABCC2 protein (PMID 35753641)
- [2,3,5,4'-tetrahydroxystilbene-2-O-beta-D-glucopyranoside co-treated with Emodin] results in decreased expression of ABCC3 protein (PMID 35753641)
- [2,3,5,4'-tetrahydroxystilbene-2-O-beta-D-glucopyranoside co-treated with Emodin] results in increased expression of ABCC3 protein (PMID 35753641)
- [2,3,5,4'-tetrahydroxystilbene-2-O-beta-D-glucopyranoside co-treated with Emodin] results in increased expression of ABCC4 protein (PMID 35753641)
- 2'-deoxythymidylyl-(3'-5')-2'-deoxyadenosine promotes the reaction [Emodin inhibits the reaction [TGFB1 protein results in increased expression of ACTA2 protein]] (PMID 27989784)
- Emodin inhibits the reaction [TGFB1 protein results in increased expression of ACTA2 protein] (PMID 27989784)
- Emodin inhibits the reaction [Thioacetamide results in increased expression of ACTA2 protein] (PMID 15288473)
- NOTCH1 protein inhibits the reaction [Emodin inhibits the reaction [TGFB1 protein results in increased expression of ACTA2 protein]] (PMID 27989784)
- Emodin inhibits the reaction [AGT protein results in increased expression of MYC protein] (PMID 17886230)
- Emodin inhibits the reaction [AGT protein results in increased expression of PCNA protein] (PMID 17886230)
- AKT activator SC79 inhibits the reaction [Emodin results in decreased phosphorylation of AKT1 protein] (PMID 37393915)
- Emodin inhibits the reaction [PDGFB protein results in increased phosphorylation of AKT1 protein] (PMID 15288473)
- AKT activator SC79 inhibits the reaction [Emodin results in decreased phosphorylation of AKT2 protein] (PMID 37393915)
- AKT activator SC79 inhibits the reaction [Emodin results in decreased phosphorylation of AKT3 protein] (PMID 37393915)
- 2,3,5,4'-tetrahydroxystilbene-2-O-beta-D-glucopyranoside promotes the reaction [Emodin results in increased expression of BAX protein] (PMID 35753641)
- [2,3,5,4'-tetrahydroxystilbene-2-O-beta-D-glucopyranoside co-treated with Emodin] results in decreased expression of BCL2 protein (PMID 35753641)
- [2,3,5,4'-tetrahydroxystilbene-2-O-beta-D-glucopyranoside co-treated with Emodin] results in increased cleavage of CASP3 protein (PMID 35753641)
- Emodin inhibits the reaction [Hydrogen Peroxide results in decreased expression of and results in increased cleavage of CASP3 protein] (PMID 34971761)
- Emodin inhibits the reaction [Hydrogen Peroxide results in increased activity of CASP3 protein] (PMID 34971761)
- Emodin inhibits the reaction [Oxidopamine results in decreased expression of and results in increased cleavage of CASP3 protein] (PMID 34971761)
- Emodin inhibits the reaction [Oxidopamine results in increased activity of CASP3 protein] (PMID 34971761)
- [2,3,5,4'-tetrahydroxystilbene-2-O-beta-D-glucopyranoside co-treated with Emodin] results in increased cleavage of CASP9 protein (PMID 35753641)
- 2'-deoxythymidylyl-(3'-5')-2'-deoxyadenosine promotes the reaction [Emodin inhibits the reaction [TGFB1 protein results in decreased expression of CDH1 protein]] (PMID 27989784)
- Emodin inhibits the reaction [TGFB1 protein results in decreased expression of CDH1 protein] (PMID 27989784)
- NOTCH1 protein inhibits the reaction [Emodin inhibits the reaction [TGFB1 protein results in decreased expression of CDH1 protein]] (PMID 27989784)
- Emodin inhibits the reaction [TGFB1 protein results in increased expression of COL1A2 mRNA] (PMID 19474275)
- Emodin inhibits the reaction [1-Naphthylisothiocyanate results in increased expression of CXCL1 mRNA] (PMID 18590720)
- Emodin inhibits the reaction [1-Naphthylisothiocyanate results in increased expression of CXCL2 mRNA] (PMID 18590720)
- [2,3,5,4'-tetrahydroxystilbene-2-O-beta-D-glucopyranoside co-treated with Emodin] results in increased expression of CYP27A1 protein (PMID 35753641)
- [2,3,5,4'-tetrahydroxystilbene-2-O-beta-D-glucopyranoside co-treated with Emodin] results in increased expression of CYP7A1 protein (PMID 35753641)
- Emodin inhibits the reaction [1-Naphthylisothiocyanate results in increased expression of EGR1 mRNA] (PMID 18590720)
- Emodin inhibits the reaction [Oxaliplatin results in increased expression of GFAP protein] (PMID 36184831)
- Emodin inhibits the reaction [TNF protein results in increased expression of GFAP protein] (PMID 36184831)
- 2-tert-butylhydroquinone inhibits the reaction [Emodin results in decreased expression of GPX4 mRNA] (PMID 37393915)
- 2-tert-butylhydroquinone inhibits the reaction [Emodin results in decreased expression of GPX4 protein] (PMID 37393915)
- AKT activator SC79 inhibits the reaction [Emodin results in decreased expression of GPX4 mRNA] (PMID 37393915)
- AKT activator SC79 inhibits the reaction [Emodin results in decreased expression of GPX4 protein] (PMID 37393915)
- JAG1 protein inhibits the reaction [Emodin results in decreased expression of GPX4 mRNA] (PMID 37393915)
- JAG1 protein inhibits the reaction [Emodin results in decreased expression of GPX4 protein] (PMID 37393915)
- JAG1 protein inhibits the reaction [Emodin results in decreased expression of HES1 mRNA] (PMID 37393915)
- JAG1 protein inhibits the reaction [Emodin results in decreased expression of HES1 protein] (PMID 37393915)
- 2-tert-butylhydroquinone inhibits the reaction [Emodin results in decreased expression of HMOX1 mRNA] (PMID 37393915)
- 2-tert-butylhydroquinone inhibits the reaction [Emodin results in decreased expression of HMOX1 protein] (PMID 37393915)
- AKT activator SC79 inhibits the reaction [Emodin results in decreased expression of HMOX1 mRNA] (PMID 37393915)
- AKT activator SC79 inhibits the reaction [Emodin results in decreased expression of HMOX1 protein] (PMID 37393915)
- JAG1 protein inhibits the reaction [Emodin results in decreased expression of HMOX1 mRNA] (PMID 37393915)
- JAG1 protein inhibits the reaction [Emodin results in decreased expression of HMOX1 protein] (PMID 37393915)
- Emodin inhibits the reaction [1-Naphthylisothiocyanate results in increased expression of ICAM1 protein] (PMID 18590720)
- Emodin inhibits the reaction [Oxaliplatin results in increased expression of IL1B protein] (PMID 36184831)
- Emodin inhibits the reaction [TNF protein results in increased expression of IL1B protein] (PMID 36184831)
- Emodin inhibits the reaction [1-Naphthylisothiocyanate results in increased expression of IL6 protein] (PMID 18590720)
- 2'-deoxythymidylyl-(3'-5')-2'-deoxyadenosine promotes the reaction [Emodin inhibits the reaction [TGFB1 protein results in increased expression of JAG1 protein]] (PMID 27989784)
- Emodin inhibits the reaction [TGFB1 protein results in increased expression of JAG1 protein] (PMID 27989784)
- JAG1 protein inhibits the reaction [Emodin results in decreased expression of and results in decreased cleavage of NOTCH1 protein] (PMID 37393915)
- JAG1 protein inhibits the reaction [Emodin results in decreased expression of and results in decreased localization of NFE2L2 protein] (PMID 37393915)
- JAG1 protein inhibits the reaction [Emodin results in decreased expression of NFE2L2 mRNA] (PMID 37393915)
- JAG1 protein inhibits the reaction [Emodin results in decreased expression of NQO1 mRNA] (PMID 37393915)
- JAG1 protein inhibits the reaction [Emodin results in decreased expression of NQO1 protein] (PMID 37393915)
- JAG1 protein inhibits the reaction [Emodin results in increased expression of PTGS2 mRNA] (PMID 37393915)
- JAG1 protein inhibits the reaction [Emodin results in increased expression of TP53 protein] (PMID 37393915)
- Emodin inhibits the reaction [PDGFB protein results in increased phosphorylation of MAP2K1 protein] (PMID 15288473)
- Emodin inhibits the reaction [PDGFB protein results in increased phosphorylation of MAP2K2 protein] (PMID 15288473)
- Emodin inhibits the reaction [PDGFB protein results in increased phosphorylation of MAPK1 protein] (PMID 15288473)
- Emodin inhibits the reaction [PDGFB protein results in increased phosphorylation of MAPK3 protein] (PMID 15288473)
- Emodin inhibits the reaction [1-Naphthylisothiocyanate results in increased activity of MPO protein] (PMID 18590720)
- 2-tert-butylhydroquinone inhibits the reaction [Emodin results in decreased expression of and results in decreased localization of NFE2L2 protein] (PMID 37393915)
- 2-tert-butylhydroquinone inhibits the reaction [Emodin results in decreased expression of NFE2L2 mRNA] (PMID 37393915)
- AKT activator SC79 inhibits the reaction [Emodin results in decreased expression of and results in decreased localization of NFE2L2 protein] (PMID 37393915)
- Emodin affects the localization of [PKM protein binds to NFE2L2 protein] (PMID 34971761)
- [[Emodin inhibits the reaction [PKM protein binds to PKM protein binds to PKM protein binds to PKM protein]] results in increased abundance of [PKM protein binds to PKM protein]] which binds to NFE2L2 protein (PMID 34971761)
- Emodin promotes the reaction [PKM protein binds to NFE2L2 protein] (PMID 34971761)
- Emodin results in decreased expression of and results in decreased localization of NFE2L2 protein (PMID 37393915)
- Emodin inhibits the reaction [1-Naphthylisothiocyanate results in decreased expression of NOS2 protein] (PMID 18590720)
- 2'-deoxythymidylyl-(3'-5')-2'-deoxyadenosine promotes the reaction [Emodin inhibits the reaction [TGFB1 protein results in increased expression of NOTCH1 protein]] (PMID 27989784)
- Emodin inhibits the reaction [TGFB1 protein results in increased expression of and affects the localization of NOTCH1 protein] (PMID 27989784)
- Emodin results in decreased expression of and results in decreased cleavage of NOTCH1 protein (PMID 37393915)
- NOTCH1 protein inhibits the reaction [Emodin inhibits the reaction [TGFB1 protein results in increased expression of VIM protein]] (PMID 27989784)
- NOTCH1 protein inhibits the reaction [Emodin results in decreased activity of TGFB1 protein] (PMID 27989784)
- NOTCH1 protein results in decreased susceptibility to Emodin (PMID 27989784)
- 2-tert-butylhydroquinone inhibits the reaction [Emodin results in decreased expression of NQO1 mRNA] (PMID 37393915)
- 2-tert-butylhydroquinone inhibits the reaction [Emodin results in decreased expression of NQO1 protein] (PMID 37393915)
- AKT activator SC79 inhibits the reaction [Emodin results in decreased expression of NQO1 mRNA] (PMID 37393915)
- AKT activator SC79 inhibits the reaction [Emodin results in decreased expression of NQO1 protein] (PMID 37393915)
- Emodin results in increased expression of and results in increased activity of NQO1 protein (PMID 34971761)
- Emodin inhibits the reaction [Hydrogen Peroxide results in increased expression of OMA1 protein] (PMID 34971761)
- Emodin inhibits the reaction [Oxidopamine results in increased expression of OMA1 protein] (PMID 34971761)
- Emodin inhibits the reaction [PDGFB protein results in increased phosphorylation of PDGFRB protein] (PMID 15288473)
- Emodin inhibits the reaction [PDGFB protein results in increased phosphorylation of RAF1 protein] (PMID 15288473)
- Emodin inhibits the reaction [PKM protein binds to PKM protein binds to PKM protein binds to PKM protein] (PMID 34971761)
- [Emodin inhibits the reaction [PKM protein binds to PKM protein binds to PKM protein binds to PKM protein]] results in increased abundance of [PKM protein binds to PKM protein] (PMID 34971761)
- [[Emodin inhibits the reaction [PKM protein binds to PKM protein binds to PKM protein binds to PKM protein]] results in increased abundance of [PKM protein binds to PKM protein]] which results in decreased activity of PKM protein (PMID 34971761)
- 2-tert-butylhydroquinone inhibits the reaction [Emodin results in increased expression of PTGS2 mRNA] (PMID 37393915)
- AKT activator SC79 inhibits the reaction [Emodin results in increased expression of PTGS2 mRNA] (PMID 37393915)
- Emodin inhibits the reaction [Oxaliplatin results in increased expression of PTGS2 protein] (PMID 36184831)
- Emodin inhibits the reaction [TNF protein results in increased expression of PTGS2 protein] (PMID 36184831)
- Emodin affects the expression of and affects the localization of RELA protein (PMID 19549930)
- Emodin inhibits the reaction [1-Naphthylisothiocyanate results in increased localization of RELA protein] (PMID 18590720)
- Emodin inhibits the reaction [Oxaliplatin results in increased expression of RELA protein] (PMID 36184831)
- Emodin inhibits the reaction [TNF protein results in increased expression of RELA protein] (PMID 36184831)
- 2'-deoxythymidylyl-(3'-5')-2'-deoxyadenosine promotes the reaction [Emodin inhibits the reaction [TGFB1 protein results in increased expression of VIM protein]] (PMID 27989784)
- 2'-deoxythymidylyl-(3'-5')-2'-deoxyadenosine promotes the reaction [Emodin results in decreased activity of TGFB1 protein] (PMID 27989784)
- Emodin inhibits the reaction [TGFB1 protein results in increased expression of VIM protein] (PMID 27989784)
- Emodin inhibits the reaction [Thioacetamide results in increased expression of TGFB1 mRNA] (PMID 15288473)
- Emodin inhibits the reaction [1-Naphthylisothiocyanate results in increased expression of TNF protein] (PMID 18590720)
